A biochemical reaction

[Equation]
Putrescine + Spermidine <=> sym-Homospermidine + 1,3-Diaminopropane

[Compounds]
- Putrescine (C00134, C4H12N2)
- Spermidine (C00315, C7H19N3)
- 1,3-Diaminopropane (C00986, C3H10N2)
- sym-Homospermidine (C06366, C8H21N3)

[Substrate-product pairs]
- Putrescine / sym-Homospermidine (RC00053)
- Spermidine / 1,3-Diaminopropane (RC00053)

This reaction is spermidine:putrescine 4-aminobutyltransferase (propane-1,3-diamine-forming).
KEGG reaction R01919

[Enzymes]
- homospermidine synthase (EC 2.5.1.44)
- homospermidine synthase (spermidine-specific) (EC 2.5.1.45)

[Cross-references]
- RHEA: 11239
